ArsR regulon
Synechococcus sp. PCC 7002, RegPrecise 3

Biological process: Arsenic resistance
Effector: Arsenite
Regulator family: ArsR
Regulator locus tag: SYNPCC7002_A0590
Regulog: ArsR - Cyanobacteria
Regulator type: Transcription factor
Regulation mode: repressor
Size: 3 genes in 2 operons
Method: comparative genomics reconstruction; positions are relative to the first gene's start codon

Regulated operons:
- arsR. Site: ATCAATTATTTTTGAT at -19 (score 5.7). Genes: arsR (SYNPCC7002_A0590): Arsenic stress response regulator, ArsR family.
- arsB-arsC. Site: ATCAATTTTTTTTGAT at -55 (score 5.9). Genes: arsB (SYNPCC7002_A0589): Arsenite transporter; arsC (SYNPCC7002_A0588): Arsenate reductase (EC 1.20.4.1).
